ARHGAP30 (Homo sapiens): relations recorded in Comparative Toxicogenomics Database
This database curates links between chemicals and genes. Its gene-to-gene pairs are inferred by rule, often only because both genes are linked to the same chemical, so the cited papers may not show a direct effect.

ARHGAP30 has its expression controlled by THY1-AS1 [PMID 33656867].
ARHGAP30 is affected by CGP 52608 [PMID 28238834]; all-trans-retinoic acid [PMID 33167477]; benzo[a]pyrene [PMID 22228805, 27901495, 32234424]; cadmium atom [PMID 24376830]; calcitriol [PMID 26485663]; cisplatin [PMID 27392435, 27594783]; curcumin [PMID 18421014]; iron dichloride [PMID 35984750]; lead(0) [PMID 19921347]; leflunomide [PMID 28988120]; nickel atom [PMID 24768652, 25583101]; ozone [PMID 35430440]; sodium arsenite [PMID 34032870, 37682722]; testosterone [PMID 33359661]; valproic acid [PMID 28001369, 29154799].
ARHGAP30 is in a complex with RORA.